Tryptophan synthase beta chain (gene TRPB, UniProt A1AAN1, HMDBP13065)

Organism: Escherichia coli APEC O1
EC: 4.2.1.20
Specific function: The beta subunit is responsible for the synthesis of L-tryptophan from indole and L-serine.
Domains: PALP (PF00291)

Pathways:
Biosynthesis of amino acids (map01230); Biosynthesis of secondary metabolites (map01110); Glycine, serine and threonine metabolism (map00260); L-tryptophan biosynthesis; Phenylalanine, tyrosine and tryptophan biosynthesis (map00400)

Gene Ontology:
Molecular function: tryptophan synthase activity

References:
PMID 17293413